Reaction: diphosphate + isopimara-8(14),15-diene = (+)-copalyl diphosphate
Mass and charge balanced.
Compounds:
- diphosphate (MNXM11; chebi:33019), HO7P2, charge -3, SMILES [H]OP(=O)([O-])OP(=O)([O-])[O-]
- isopimara-8(14),15-diene (MNXM736448; chebi:63708), C20H32, charge 0, SMILES C=C[C@]1(C)C=C2CC[C@H]3C(C)(C)CCC[C@]3(C)[C@H]2CC1
- (+)-copalyl diphosphate (MNXM738940; chebi:58635), C20H33O7P2, charge -3, SMILES C=C1CC[C@H]2C(C)(C)CCC[C@]2(C)[C@H]1CC/C(C)=C/COP(=O)([O-])OP(=O)([O-])[O-]

The same reaction in each source database:
- MetaCyc: (+)-copalyl diphosphate => (+)-isopimara-8,15-diene + diphosphate
- Rhea: (+)-copalyl diphosphate = isopimara-8(14),15-diene + diphosphate
- ModelSEED: Copalyl diphosphate = PPi + H+ + (+)-isopimara-8,15-diene

Names: isopimara-8,15-diene synthase; RXN-12835.c
EC numbers: 4.2.3; 4.2.3.-
Source identifiers: MetaCyc RXN-12835, Rhea 32003, ModelSEED rxn23196
MetaNetX MNXR117763
